Rha-(a1,2)-Rha-(a1,3)-Rha-(a1,3)-Rha-(a1,3)-N-acetylglucosamine pyrophosphorylundecaprenol (cpd17088) in ModelSEED biochemistry

formula C88H156N4O39P6, charge 0

Formed in:
- 2 H+ + GDP-D-rhamnose + Rha-(a1,3)-Rha-(a1,3)-Rha-(a1,3)-N-acetylglucosamine pyrophosphorylundecaprenol <=> GMP + Rha-(a1,2)-Rha-(a1,3)-Rha-(a1,3)-Rha-(a1,3)-N-acetylglucosamine pyrophosphorylundecaprenol (rxn13901)
Consumed in:
- Pseudomonas aeruginosa LPS core+KDO2-lipidA + Rha-(a1,2)-Rha-(a1,3)-Rha-(a1,3)-Rha-(a1,3)-N-acetylglucosamine pyrophosphorylundecaprenol <=> Bactoprenyl diphosphate + Pseudomonas aeruginosa A-band lipopolysaccharide (rxn13876)